PTPN4 (protein tyrosine phosphatase, non-receptor type 4 (megakaryocyte))
Signalling relations curated in SPIKE. Organism: Homo sapiens.

Interacts with: FYN [PMID 17474147]; EEF1G (IP) [PMID 16169070]; ZZEF1 (IP) [PMID 16169070]; ATRX (IP) [PMID 16169070]; LPL (IP) [PMID 16169070]; NCK1 [PMID 17474147]; CCR5 (Y2H) [PMID 17145710]; KAT5 (IP) [PMID 16169070]; ABL1 [PMID 17474147]; PIK3R1 [PMID 17474147]; EEF1A1 (IP) [PMID 16169070]